EC 3.2.1.B43: KSase II (BRENDA)

Yamagishi, K.; Suzuki, K.; Imai, K.; Mochizuki, H.; Morikawa, K.; Kyogashima, M.; Kimata, K.; Watanabe, H. Purification, characterization, and molecular cloning of a novel keratan sulfate hydrolase, endo-beta-N-acetylglucosaminidase, from Bacillus circulans (2003), J. Biol. Chem., 278, 25766-25772.
Organisms: Niallia circulans
Protein: Q7X0Z0
Substrates and products: keratan sulfate + H2O -> ? (hydrolyzes keratan sulfate between the 4GlcNAcbeta1-3Gal1 structure, digests shark cartilage keratan sulfate to disaccharides and tetrasaccharides and bovine cornea keratan sulfate to hexasaccharides, prefers highly sulfated keratan sulfate); no substrates are: desulfated keratan sulfate, hyaluronic acid, chondroitin sulfate C, heparan sulfate, heparin
KM: 54 mM for Keratan sulfate (keratan sulfate from cartilage, pH 6, 37°C); 143 mM for Keratan sulfate (keratan sulfate from cornea, pH 6, 37°C)
Specific activity: 1270 µmol/min/mg
Molecular weight: 200000 Da (SDS-PAGE and calculated from amino acid sequence)
pH optimum: 5
Temperature optimum: 55 °C
Temperature range: 50-60 °C (80% activity at 50°C, 79% activity at 60°C)
pH stability: 5-7 (enzyme is stable between pH 6-7, less stable at pH 5)
Thermal stability: 45-55 °C (stable up to 45°C, retains 65% activity at 50°C after 1 h at pH 6 in 100 mM acetate buffer, enzyme is unstable at 55°C)

Yamazaki, Y.; Kimura, S.; Ohmae, M. Reaction specificity of keratanase II in the transglycosylation using the sugar oxazolines having keratan sulfate repeating units (2018), Carbohydr. Res., 456, 61-68 .
Organisms: Niallia circulans, Niallia circulans KsT202
Substrates and products: specificity of the transglycosylation. The oxazoline derivative of 6-O-sulfonato-N-acetyllactosamine is processively oligomerized to the corresponding hexamer or longer. This result strongly implies that the enzyme has the large positively numbered subsites. In contrast, the transglycosylation of the su-LacNAc oxazoline donor with the 6-O-sulfonato-Lewis X (su-LeX) acceptor solely gave the su-LacNAc-su-LeX pentasaccharide. In addition, both the oxazoline derivatives of su-LeX and 6,6'-di-O-sulfonato-LacNAc are exclusively oligomerized to the corresponding dimers respectively. These results strongly suggest that the steric hindrance exists around the (+3)(+4) subsites in keratanase II. Furthermore, KSase II-catalyzed reaction of the excess su-LeX oxazoline with the su-LacNAc gives the su-LeX-su-LacNAc pentasaccharide as the sole transglycosylation product, also implying the steric hindrance at the catalytic center hampering processive shift of this pentasaccharide. Thus, KSase II has the sterically crowded structures at the catalytic center and around the (+3)(+4) subsites, which are all expected to be tunnel-like [Niallia circulans, Niallia circulans KsT202]
Names used: keratanase II [Niallia circulans]; KSase II [Niallia circulans]

Yamazaki, Y.; Sezukuri, K.; Takada, J.; Kimura, S.; Ohmae, M. A novel chemoenzymatic synthesis of sulfated type 2 tumor-associated carbohydrate antigens by transglycosylation of sulfated Lewis X oxazoline catalyzed by keratanase II (2016), ChemBioChem, 17, 1879-1886 .
Organisms: Bacillus sp. Ks36, Niallia circulans, Niallia circulans KsT202
Substrates and products: the enzyme efficiently catalyzes the transglycosylation reaction of the sulfated Lewis X (Gal-beta-(1->4)-[Fuc-alpha-(1->3)]-GlcNAc(6-OSO3-)) (su-Lex) soxazoline derivative, thereby giving the su-Lex dimer as the main product in good yields. Exclusive formation of the beta-(1->3) glycosidic bond [Niallia circulans, Bacillus sp. Ks36, Niallia circulans KsT202]
Application: medicine (sulfated type 2 carbohydrate chains are known tumor-associated carbohydrate antigens (TACAs). The enzyme efficiently catalyzes the transglycosylation reaction of the sulfated Lewis X (Galbeta(1->4)[Fucalpha(1->3)]GlcNAc(6-OSO3-)) oxazoline derivative, thereby giving the su-Lex dimer as the main product in good yields) [Niallia circulans, Bacillus sp. Ks36]
Names used: keratanase II [Niallia circulans, Bacillus sp. Ks36]

Ohmae, M.; Sakaguchi, K.; Kaneto, T.; Fujikawa, S.; Kobayashi, S. Keratanase II-catalyzed synthesis of keratan sulfate oligomers by using sugar oxazolines as transition-state analogue substrate monomers a novel insight into the enzymatic catalysis mechanism (2017), Chembiochem, 8, 1710-1720 .
Organisms: Bacillus sp. Ks36
Substrates and products: transglycosylation to form beta-(1->3)-glycosidic bond through a substrate-assisted mechanism. N-Acetyllactosamine oxazoline derivatives with sulfate groups at the C-6 are effectively oligomerized by the enzyme under weak alkaline conditions, to give alternating 6-sulfated keratan sulfate oligomers in good yields. The enzyme also recognized N-acetyllactosamine oxazoline derivatives with sulfate groups at both the C-6 and the C-6', which provides fully 6-sulfated KS oligomers in good yields under similar conditions. Nonsulfated LacNAc oxazoline is difficult to oligomerize enzymatically. The catalysis mechanism of KSase II involves a sugar oxazolinium ion that requires the 6-sulfate group in the GlcNAc residue not only in hydrolysis of keratan sulfate chains, but also in oligomerization of oxazoline monomers
Names used: keratanase II; KSase II

Steward, M.; Berezovskaya, Y.; Zhou, H.; Shediac, R.; Sun, C.; Miller, N.; Rendle, P.M. Recombinant, truncated B. circulans keratanase-II Description and characterisation of a novel enzyme for use in measuring urinary keratan sulphate levels via LC-MS/MS in Morquio A syndrome (2015), Clin. Biochem., 48, 796-802 .
Organisms: Niallia circulans
Protein: Q7X0Z0
Cloning: expression of a C-terminally truncated, recombinant keratanase-II in Escherichia coli. The truncated enzyme is designed to remove the domains predicted to be unnecessary for catalytic activity and detrimental to recombinant expression in Escherichia coli
Purification: C-terminally truncated, recombinant keratanase-II is purified to more than 98% homogeneity
Application: medicine (an LC-MS/MS assay utilising keratan sulphate disaccharides derived from keratanase-II digestion provides a sensitive and specific means for quantitation of urinary keratan sulfate, a screening biomarker for Morquio A. The C-terminally truncated, recombinant keratanase-II meets all performance requirements and can be produced in a rapid and reproducible manner)
Names used: keratanase II; KSase II

Nakao, H.; Nagai, Y.; Kojima, A.; Toyoda, H.; Kawasaki, N.; Kawasaki, T. Binding specificity of R-10G and TRA-1-60/81, and substrate specificity of keratanase II studied with chemically synthesized oligosaccharides (2017), Glycoconj. J., 34, 789-795 .
Organisms: Bacillus sp. Ks36
Substrates and products: keratan sulfate + H2O -> ? (the enzyme hydrolyzes the beta1-3-glucosaminidic linkages to galactose in keratan sulfate, when the 6-O-position of GlcNAc is sulfated. It degrades not only B type 2-type 2 keratan sulfate but also type 1-type 2 keratan sulfate, significantly)
Names used: keratanase II

Nakazawa, K.; Suzuki, S. Purification of keratan sulfate-endogalactosidase and its action on keratan sulfates of different origin (1975), J. Biol. Chem., 250, 912-917 .
Organisms: Pseudomonas sp. IFO-13309
Substrates and products: corneal keratan sulfate + H2O -> ? (compared with cornea keratan sulfate, keratan sulfates from human nucleus pulposus and shark cartilage are attacked at lower rates with a resultant production of oligosaccharides of relatively large size. The point of enzyme attack is limited to the endo-beta-D-galactoside bonds in which nonsulfated D-galactose residues participate. The bond susceptible to hydrolysis is associated with beta-D-Gal-(1->4)-2-acetamido-2-deoxy-6-O-sulfo-n-glucose in keratan sulfate. The major oligosaccharide products in the digest are terminated by galactose and 2-acetamido-2-deoxy-6-O-sulfoglucose at the reducing and nonreducing end, respectively); the enzyme does not catalyze the hydrolysis of phenyl beta-D-galactoside. beta-D-Gal-(1->3)-2-acetamido-2-deoxy-beta-D-Glc-(1->3)-beta-D-Gal-(1->4)-D-Glc is completely refractory to the action of this enzyme
Activators (+): acetate (0.05 M, about 15% activation); Maleate (0.05 M, about 15% activation)
pH optimum: 7.2-7.4
Temperature optimum: 37 °C
Temperature range: 30-45 °C (30°C: about 80% of maximal activity, 45°C: about 50% of maximal activity)
Storage: 0°C, ice bath, stable for 1 year
Names used: keratan sulfate-endogalactosidase